Reaction: (9Z)-heptadecenoic acid [side 1] + H(+) [side 2] + ADP [side 2] + phosphate [side 2] = (9Z)-heptadecenoic acid [side 2] + ATP [side 2] + H2O [side 2]
Mass and charge balanced. Transport between compartments.
Compounds:
- (9Z)-heptadecenoic acid (MNXM153514; chebi:84328), C17H32O2, charge 0, SMILES CCCCCCC/C=C\CCCCCCCC(=O)O
- H(+) (MNXM1; mnx:PROTON), H, charge 1, SMILES [H+]
- ADP (MNXM40333; chebi:456216), C10H12N5O10P2, charge -3, SMILES NC1=NC=NC2=C1N=CN2[C@@H]1O[C@H](COP(=O)([O-])OP(=O)([O-])[O-])[C@@H](O)[C@H]1O
- phosphate (MNXM9; chebi:43474), HO4P, charge -2, SMILES [H]OP(=O)([O-])[O-]
- ATP (MNXM3; chebi:30616), C10H12N5O13P3, charge -4, SMILES NC1=NC=NC2=C1N=CN2[C@@H]1O[C@H](COP(=O)([O-])OP(=O)([O-])OP(=O)([O-])[O-])[C@@H](O)[C@H]1O
- H2O (WATER; mnx:WATER), H2O, charge 0, SMILES [H]O[H]

The same reaction in each source database:
- BiGG: ADP C10H12N5O10P2 [cytosol] + H+ [cytosol] + Phosphate [cytosol] + 9Z-Heptadecenoic Acid [extracellular] = ATP C10H12N5O13P3 [cytosol] + H2O H2O [cytosol] + 9Z-Heptadecenoic Acid [cytosol]
- VMH: Water [cytosol] + ATP [cytosol] + (Z)-9-Heptadecenoic acid [cytosol] => h [cytosol] + ADP [cytosol] + hydrogenphosphate [cytosol] + (Z)-9-Heptadecenoic acid [extracellular]

Names: HMR 0247

Source identifiers: BiGG HMR_0247, VMH HMR_0247
MetaNetX MNXR158277
